Pathway: chlorophyll biosynthesis (light-independent)
Organism: Nostoc sp. (strain PCC 7120 / SAG 25.82 / UTEX 2576)

Class: Porphyrin-containing compound metabolism

Member: Magnesium-protoporphyrin IX monomethyl ester [oxidative] cyclase 1, gene acsF1 (alr1358), UniProt Q8YX57, EC 1.14.13.81
  Mg-protoporphyrin IX 13-monomethyl ester + 3 NADPH + 3 O2 + 2 H(+) = 3,8-divinyl protochlorophyllide a + 3 NADP(+) + 5 H2O [RHEA:33235]
  Cofactors: Fe cation
  Function: Catalyzes the formation of the isocyclic ring in chlorophyll biosynthesis. Mediates the cyclase reaction, which results in the formation of divinylprotochlorophyllide (Pchlide) characteristic of all chlorophylls from magnesium-protoporphyrin IX 13-monomethyl ester (MgPMME).
  Evidence for the pathway: by sequence model
Member: Magnesium-protoporphyrin IX monomethyl ester [oxidative] cyclase 2, gene acsF2 (all1880), UniProt Q8YVU4, EC 1.14.13.81
  Mg-protoporphyrin IX 13-monomethyl ester + 3 NADPH + 3 O2 + 2 H(+) = 3,8-divinyl protochlorophyllide a + 3 NADP(+) + 5 H2O [RHEA:33235]
  Cofactors: Fe cation
  Function: Catalyzes the formation of the isocyclic ring in chlorophyll biosynthesis. Mediates the cyclase reaction, which results in the formation of divinylprotochlorophyllide (Pchlide) characteristic of all chlorophylls from magnesium-protoporphyrin IX 13-monomethyl ester (MgPMME).
  Evidence for the pathway: by sequence model
Member: Magnesium-protoporphyrin IX monomethyl ester [oxidative] cyclase 3, gene acsF3 (alr3300), UniProt Q8YRZ2, EC 1.14.13.81
  Mg-protoporphyrin IX 13-monomethyl ester + 3 NADPH + 3 O2 + 2 H(+) = 3,8-divinyl protochlorophyllide a + 3 NADP(+) + 5 H2O [RHEA:33235]
  Cofactors: Fe cation
  Evidence for the pathway: by sequence model
Member: Light-independent protochlorophyllide reductase subunit B, gene chlB (alr3441), UniProt Q8YRK5, EC 1.3.7.7
  chlorophyllide a + oxidized 2[4Fe-4S]-[ferredoxin] + 2 ADP + 2 phosphate = protochlorophyllide a + reduced 2[4Fe-4S]-[ferredoxin] + 2 ATP + 2 H2O [RHEA:28202]
  Cofactors: [4Fe-4S] cluster
  Evidence for the pathway: by sequence model
Member: Light-independent protochlorophyllide reductase iron-sulfur ATP-binding protein, gene chlL (all5078), UniProt Q8YM62, EC 1.3.7.7
  chlorophyllide a + oxidized 2[4Fe-4S]-[ferredoxin] + 2 ADP + 2 phosphate = protochlorophyllide a + reduced 2[4Fe-4S]-[ferredoxin] + 2 ATP + 2 H2O [RHEA:28202]
  Cofactors: [4Fe-4S] cluster
  Evidence for the pathway: by sequence model
Member: Light-independent protochlorophyllide reductase subunit N, gene chlN (all5076), UniProt Q8YM64, EC 1.3.7.7
  chlorophyllide a + oxidized 2[4Fe-4S]-[ferredoxin] + 2 ADP + 2 phosphate = protochlorophyllide a + reduced 2[4Fe-4S]-[ferredoxin] + 2 ATP + 2 H2O [RHEA:28202]
  Cofactors: [4Fe-4S] cluster
  Function: Component of the dark-operative protochlorophyllide reductase (DPOR) that uses Mg-ATP and reduced ferredoxin to reduce ring D of protochlorophyllide (Pchlide) to form chlorophyllide a (Chlide). This reaction is light-independent. The NB-protein (ChlN-ChlB) is the catalytic component of the complex.
  Evidence for the pathway: by sequence model
